MNXR148671: trans-5-O-(4-coumaroyl)-D-quinate,NADPH:oxygen oxidoreductase (3'-hydorxylating)

Reaction: H(+) (MNXM1) + trans-5-O-(4-coumaroyl)-D-quinate (MNXM733481) + O2 (MNXM735438) + NADPH (MNXM738702) = NADP(+) (MNXM5) + chlorogenate (MNXM727308) + H2O (WATER)
Mass and charge balanced.
Compounds:
- H(+) (MNXM1; mnx:PROTON), H, charge 1, SMILES [H+]
- trans-5-O-(4-coumaroyl)-D-quinate (MNXM733481; chebi:57575), C16H17O8, charge -1, SMILES O=C(/C=C/C1=CC=C(O)C=C1)O[C@@H]1C[C@](O)(C(=O)[O-])C[C@@H](O)[C@H]1O
- O2 (MNXM735438; chebi:15379), O2, charge 0, SMILES O=O
- NADPH (MNXM738702; chebi:57783), C21H26N7O17P3, charge -4, SMILES NC(=O)C1=CN([C@@H]2O[C@H](COP(=O)([O-])OP(=O)([O-])OC[C@H]3O[C@@H](N4C=NC5=C4N=CN=C5N)[C@H](OP(=O)([O-])[O-])[C@@H]3O)[C@@H](O)[C@H]2O)C=CC1
- NADP(+) (MNXM5; chebi:58349), C21H25N7O17P3, charge -3, SMILES NC(=O)C1=CC=C[N+]([C@@H]2O[C@H](COP(=O)([O-])OP(=O)([O-])OC[C@H]3O[C@@H](N4C=NC5=C4N=CN=C5N)[C@H](OP(=O)([O-])[O-])[C@@H]3O)[C@@H](O)[C@H]2O)=C1
- chlorogenate (MNXM727308; chebi:57644), C16H17O9, charge -1, SMILES O=C(/C=C/C1=CC(O)=C(O)C=C1)O[C@@H]1C[C@](O)(C(=O)[O-])C[C@@H](O)[C@H]1O
- H2O (WATER; mnx:WATER), H2O, charge 0, SMILES [H]O[H]
EC numbers: 1.14.13.36 (Transferred entry: 1.14.14.96)

The same reaction in each source database:
- ModelSEED rxn03016 (trans-5-O-(4-coumaroyl)-D-quinate,NADPH:oxygen oxidoreductase (3'-hydorxylating); 5-O-(4-coumaroyl)-D-quinate 3'-monooxygenase; 5-O-(4-coumaroyl)-D-quinate/shikimate 3'-hydroxylase; R04342; coumaroylquinate(coumaroylshikimate) 3'-monooxygenase; trans-5-O-(4-coumaroyl)-D-quinate,NADPH:oxygen oxidoreductase; trans-5-O-(4-coumaroyl)-D-quinate,NADPH:oxygen oxidoreductase (3'-hydroxylating)): NADPH + O2 + H+ + p-Coumaroyl quinic acid = H2O + NADP + Chlorogenate
- ModelSEED rxn17080 (trans-5-O-(4-coumaroyl)-D-quinate,NADPH:oxygen oxidoreductase (3'-hydroxylating); 1.14.13.36-RXN.r; 5-O-(4-coumaroyl)-D-quinate 3'-monooxygenase; 5-O-(4-coumaroyl)-D-quinate/shikimate 3'-hydroxylase; coumaroylquinate(coumaroylshikimate) 3'-monooxygenase; trans-5-O-(4-coumaroyl)-D-quinate,NADPH:oxygen oxidoreductase; trans-5-O-(4-coumaroyl)-D-quinate,NADPH:oxygen oxidoreductase (3'-hydorxylating)): NADPH + O2 + H+ + p-Coumaroyl quinic acid = H2O + NADP + Chlorogenate
- ModelSEED rxn33793 (trans-5-O-(4-coumaroyl)-D-quinate,NADPH:oxygen oxidoreductase (3'-hydorxylating); 5-O-(4-coumaroyl)-D-quinate 3'-monooxygenase; 5-O-(4-coumaroyl)-D-quinate/shikimate 3'-hydroxylase; coumaroylquinate(coumaroylshikimate) 3'-monooxygenase; rxn1111_m; trans-5-O-(4-coumaroyl)-D-quinate,NADPH:oxygen oxidoreductase; trans-5-O-(4-coumaroyl)-D-quinate,NADPH:oxygen oxidoreductase (3'-hydroxylating)): NADPH + O2 + H+ + p-Coumaroyl quinic acid = H2O + NADP + Chlorogenate
